BNTX
Type: synthetic organic

Targets:
- δ receptor [OPRD1] (antagonist; pKi 8.4; human; PMID 9686407)
- δ receptor [Oprd1] (antagonist; pKi 9.2; mouse; PMID 8114680)
- δ receptor [Oprd1] (antagonist, inverse agonist; pKi 8.7; rat; PMID 10516632)
- κ receptor [OPRK1] (antagonist; pKi 8.4; human; PMID 9686407)
- μ receptor [OPRM1] (antagonist; pKi 8.8; human; PMID 9686407)